CIN5 (SGD:S000005554)
GO-CAM causal activity model. Organism: Saccharomyces cerevisiae S288C.

Annotated activities:
- CIN5 has DNA-binding transcription factor binding [PMID 21552514]
- CIN5 acts in hyperosmotic response [PMID 19774548]
- CIN5 acts in response to xenobiotic stimulus [PMID 9593122]
- CIN5 acts in regulation of transcription by RNA polymerase II [PMID 11179441]
- CIN5 acts in hyperosmotic salinity response [PMID 9559673]
- CIN5 has sequence-specific DNA binding [PMID 9372930]
Other statements:
- CIN5 (located in cytoplasm) [PMID 19029946]
- CIN5 (located in nucleus) [PMID 19029946]